S-methyl-5-thioribose kinase
EC 2.7.1.100
Class: Transferases > Transferring phosphorus-containing groups > Phosphotransferases with an alcohol group as acceptor
Systematic name: ATP:S-methyl-5-thio-D-ribose 1-phosphotransferase
Also called: 5-methylthioribose kinase (phosphorylating); methylthioribose kinase; 5-methylthioribose kinase; ATP:S5-methyl-5-thio-D-ribose 1-phosphotransferase

## Reaction
- ATP + S-methyl-5-thio-D-ribose = ADP + S-methyl-5-thio-alpha-D-ribose 1-phosphate

## Reactions in KEGG
- ATP + 5-Methylthio-D-ribose <=> ADP + S-Methyl-5-thio-D-ribose 1-phosphate (R04143)

## Substrates
- ATP; S-methyl-5-thio-D-ribose

## Products
- ADP; S-methyl-5-thio-alpha-D-ribose 1-phosphate

## Pathways
- Cysteine and methionine metabolism (map00270)
- Metabolic pathways (map01100)

## Comment
- CTP also acts, but more slowly.

## Orthologs
- 5-methylthioribose kinase (mtnK, K00899): Arabidopsis MTK

## History
- EC 2.7.1.100 created 1980

## References
- Ferro AJ et al. 5-Methylthioribose kinase. A new enzyme involved in the formation of methionine from 5-methylthioribose. J Biol Chem 253:6021-5 (1978) PMID:210167
- Guranowski A. Plant 5-Methylthioribose Kinase: Properties of the Partially Purified Enzyme from Yellow Lupin (Lupinus Luteus L.) Seeds. Plant Physiol 71:932-935 (1983) PMID:16662931
